TsrR regulon
Shewanella woodyi ATCC 51908, RegPrecise 3

Biological process: Thiosulfate reduction
Effector: Thiosulfate
Regulator family: [Other]
Regulator locus tag: Swoo_4446, Swoo_4467
Regulog: TsrR - Shewanellaceae
Regulator type: Transcription factor
Size: 25 genes in 3 operons
Method: comparative genomics reconstruction; positions are relative to the first gene's start codon

Regulated operons:
Operon tsrA-tsrB-tsrC-tsrD-tsrE-tsrF-tsrG-tsrH-tsrI-tsrY-tsrR
  Site: AACCTTTTAGATATCAAAAAAC at -265 (score 5.7)
  tsrA (Swoo_4477): Predicted thiosulfate respiratory reductase, cytochrome c-552/4 subunit TsrA
  tsrB (Swoo_4476): Predicted thiosulfate respiratory reductase, rhodanese domain protein TsrB
  tsrC (Swoo_4475): Predicted thiosulfate respiratory reductase maturation protein TsrC, peptidyl-prolyl cis-trans isomerase
  tsrD (Swoo_4474): Predicted thiosulfate respiratory reductase maturation protein TsrD, cytochrome c-type heme lyase
  tsrE (Swoo_4473): Predicted thiosulfate respiratory reductase, 4Fe-4S protein TsrE
  tsrF (Swoo_4472): Predicted thiosulfate respiratory reductase, integral transmembrane protein TsrF
  tsrG (Swoo_4471): Predicted thiosulfate respiratory reductase maturation protein, outer-membrane lipoprotein TsrG
  tsrH (Swoo_4470): Predicted thiosulfate respiratory reductase maturation protein TsrH
  tsrI (Swoo_4469): Predicted thiosulfate respiratory reductasematuration protein TsrI (ATPase)
  tsrY (Swoo_4468): Predicted thiosulfate respiratory reductase maturation transmembrane protein TsrJ
  tsrR (Swoo_4467): Predicted transcriptional regulator, winged HTH domain
Operon tsrA-tsrB-tsrC-tsrD-tsrE-tsrF-tsrG-tsrH-tsrI-tsrY-tsrR
  Sites: CAGTTTTTAGATCTAAAAAATC at -258 (score 5.8); TGTTTTTTATATGGAAAATACT at -134 (score 4.9)
  tsrA (Swoo_4456): Predicted thiosulfate respiratory reductase, cytochrome c-552/4 subunit TsrA
  tsrB (Swoo_4455): Predicted thiosulfate respiratory reductase, rhodanese domain protein TsrB
  tsrC (Swoo_4454): Predicted thiosulfate respiratory reductase maturation protein TsrC, peptidyl-prolyl cis-trans isomerase
  tsrD (Swoo_4453): Predicted thiosulfate respiratory reductase maturation protein TsrD, cytochrome c-type heme lyase
  tsrE (Swoo_4452): Predicted thiosulfate respiratory reductase, 4Fe-4S protein TsrE
  tsrF (Swoo_4451): Predicted thiosulfate respiratory reductase, integral transmembrane protein TsrF
  tsrG (Swoo_4450): Predicted thiosulfate respiratory reductase maturation protein, outer-membrane lipoprotein TsrG
  tsrH (Swoo_4449): Predicted thiosulfate respiratory reductase maturation protein TsrH
  tsrI (Swoo_4448): Predicted thiosulfate respiratory reductasematuration protein TsrI (ATPase)
  tsrY (Swoo_4447): Predicted thiosulfate respiratory reductase maturation transmembrane protein TsrJ
  tsrR (Swoo_4446): Predicted transcriptional regulator, winged HTH domain
Operon ccmF-2-ccmL-ccmH
  Site: GTTTTTTGATATCTAAAAGGTT at -320 (score 5.7)
  ccmF-2 (Swoo_4478): Cytochrome c heme lyase subunit CcmF
  ccmL (Swoo_4479): Cytochrome c heme lyase subunit CcmL
  ccmH (Swoo_4480): Thioredoxin
